Ortholog: protein phosphatase 1 regulatory subunit 12C
KEGG ortholog K17457
Symbol: PPP1R12C, MBS85

Pathways:
Vascular smooth muscle contraction (map04270)
Focal adhesion (map04510)
Regulation of actin cytoskeleton (map04810)
Oxytocin signaling pathway (map04921)
Proteoglycans in cancer (map05205)

Functional classification:
KEGG Orthology (KO) > Brite Hierarchies > Protein families: metabolism > Protein phosphatases and associated proteins
Protein phosphatases and associated proteins > Protein serine/threonine phosphatases > Phosphoprotein phosphatases (PPPs) > Protein phosphatase-1 > PP1-interacting proteins (PIPs)

Genes in model organisms:
Homo sapiens (human): PPP1R12C
Mus musculus (house mouse): Ppp1r12c
Rattus norvegicus (rat): Ppp1r12c
Danio rerio (zebrafish): ppp1r12c

References:
Tan I et al. Phosphorylation of a novel myosin binding subunit of protein phosphatase 1 reveals a conserved mechanism in the regulation of actin cytoskeleton. J Biol Chem 276:21209-16 (2001) doi:10.1074/jbc.M102615200
